Pathway: AMP biosynthesis via salvage pathway
Organism: Staphylococcus aureus (strain JH1)

Class: Purine metabolism

Sub-pathway: AMP from adenine
Step 1 of 1: Adenine phosphoribosyltransferase, gene apt (SaurJH1_1725), UniProt A6U2A3, EC 2.4.2.7
  AMP + diphosphate = 5-phospho-alpha-D-ribose 1-diphosphate + adenine [RHEA:16609]
  Location: Cytoplasm
  Evidence for the pathway: by sequence model
